ATP1A3 (ATPase, Na+/K+ transporting, alpha 3 polypeptide)
Signalling relations curated in SPIKE. Organism: Homo sapiens.

- Upstream: ATM regulates (effect not stated) ATP1A3 by phosphorylation. Shelly
- Interacts with: RPL36 (IP) [PMID 16713569]; ATXN1 (IP) [PMID 16713569]; TATDN1 (IP) [PMID 16713569]; ZPR1 (IP) [PMID 16713569]; NF2 (IP) [PMID 16713569]; SYAP1 (IP) [PMID 16713569]; FBXW7 (IP) [PMID 16713569]; GALK2 (IP) [PMID 16713569]; SIRT1 (IP) [PMID 16713569]; PRPF39 (IP) [PMID 16713569]; HOMER2 (IP) [PMID 16713569]; LBR (IP) [PMID 16713569]; CTSL (IP) [PMID 16713569]